Target: NOX4
Organism: Homo sapiens
Identifier: Q9NPH5
Protein name: NADPH oxidase 4

Regulation collected from pathway and interaction resources:
NCF1 (Neutrophil cytosol factor 1) acts on NOX4 [TCRcuration; PMID 10029572, 10336447, 15258578, 23109003]
FYN (Tyrosine-protein kinase Fyn) inhibits NOX4 [PhosphoSite, REACH, SIGNOR; PMID 27833552, 27525436]
Signalling regulators without a cited paper, each activates NOX4: CYBA, TGFB1 [Wang]
PPARG (Peroxisome proliferator-activated receptor gamma) induces transcription of NOX4 [ExTRI, GEREDB, GOA, NTNU.Curated; PMID 20622120, 31023188]
AR (Androgen receptor) regulates transcription of NOX4 [HTRIdb; PMID 20610535]
E2F1 (Transcription factor E2F1) induces transcription of NOX4 [ExTRI, GEREDB, NTNU.Curated, SIGNOR, TFactS, TRRUST, DoRothEA confidence D; PMID 18554521]
MECP2 (Methyl-CpG-binding protein 2) represses transcription of NOX4 [GOA; PMID 25722434]
NFKB1 complex induces transcription of NOX4 [ExTRI, TRRUST; PMID 20622120]
NFKB1 (Nuclear factor NF-kappa-B p105 subunit) induces transcription of NOX4 [TRRUST, DoRothEA confidence D; PMID 20622120]
NFKB1+NFKB2 complex induces transcription of NOX4 [ExTRI, TRRUST; PMID 20622120]
NFKB1+REL complex induces transcription of NOX4 [ExTRI, TRRUST; PMID 20622120]
NFKB1+RELA complex induces transcription of NOX4 [ExTRI, TRRUST; PMID 20622120]
NFKB1+RELB complex induces transcription of NOX4 [ExTRI, TRRUST; PMID 20622120]
NFKB2 complex induces transcription of NOX4 [ExTRI, TRRUST; PMID 20622120]
NFKB2+REL complex induces transcription of NOX4 [ExTRI, TRRUST; PMID 20622120]
NFKB2+RELA complex induces transcription of NOX4 [ExTRI, TRRUST; PMID 20622120]
NFKB2+RELB complex induces transcription of NOX4 [ExTRI, TRRUST; PMID 20622120]
POU2F1 (POU domain, class 2, transcription factor 1) induces transcription of NOX4 [ExTRI, NTNU.Curated; PMID 21399967]
REL complex induces transcription of NOX4 [ExTRI, TRRUST; PMID 20622120]
RELA complex induces transcription of NOX4 [ExTRI, TRRUST; PMID 20622120]
RELA (Transcription factor p65) induces transcription of NOX4 [TRRUST, DoRothEA confidence D; PMID 20622120]
RELA+RELB complex induces transcription of NOX4 [ExTRI, TRRUST; PMID 20622120]
RELB complex induces transcription of NOX4 [ExTRI, TRRUST; PMID 20622120]
REL+RELA complex induces transcription of NOX4 [ExTRI, TRRUST; PMID 20622120]
REL+RELB complex induces transcription of NOX4 [ExTRI, TRRUST; PMID 20622120]
SMAD3 (SMAD family member 3) induces transcription of NOX4 [ExTRI, NTNU.Curated; PMID 22728268]
SP1 (Transcription factor Sp1) induces transcription of NOX4 [HTRI, HTRIdb, DoRothEA confidence D; PMID 21235713]
SP3 (Transcription factor Sp3) induces transcription of NOX4 [DoRothEA-A, ExTRI, HTRI, HTRIdb, TRRUST, DoRothEA confidence A; PMID 21235713]
STAT1 (Signal transducer and activator of transcription 1-alpha/beta) induces transcription of NOX4 [HOCOMOCO, JASPAR, TRRUST, DoRothEA confidence C; PMID 19834108]
STAT3 (Signal transducer and activator of transcription 3) induces transcription of NOX4 [TRRUST, DoRothEA confidence D; PMID 19834108]
STAT4 (Signal transducer and activator of transcription 4) induces transcription of NOX4 [HOCOMOCO, JASPAR, TRRUST, DoRothEA confidence C; PMID 19834108]
hsa-miR-99a targets the mRNA of NOX4 [miRTarBase; PMID 26986073, 35135443]
hsa-miR-182-5p targets the mRNA of NOX4 [miRTarBase; PMID 37737899]
hsa-miR-214 targets the mRNA of NOX4 [miRTarBase; PMID 32051833]
Phosphorylation at Tyr566 by FYN [PhosphoSite, REACH, SIGNOR; PMID 27833552, 27525436]
Binding partners, no direction known: TLR4 [HINT, HPRD, InnateDB, IntAct; PMID 15356101, 17064675]

Intercellular roles and location: cell surface, intracellular, plasma membrane, receptor, transmembrane
SignaLink pathways: T-cell receptor